Possible Homo sapiens genes, matched automatically to the figure's text: ERBB2, CDK6, CDK4

Caption: CDK4/6 is downstream of multiple pathways. Estrogen receptor (ER) and Her2 as well as many oncogenic mechanisms (for example, phosphatidylinositol 3-kinase) ultimately impinge on the activity of CDK4/6 to drive cell cycle progression. CDK, cyclin-dependent kinase; RB, retinoblastoma tumor suppressor; P, phosphorylated.
Paper: Retinoblastoma tumor suppressor pathway in breast cancer: prognosis, precision medicine, and therapeutic interventions. Agnieszka K Witkiewicz, et al. Breast Cancer Res. 2014;16(3):207-207. PMC4076637, Figure 6
Pathway figure: CDK4/6 is downstream of multiple pathways
